1,1-bis(4-hydroxyphenyl)-2,2-dichloroethylene
Homo sapiens, Comparative Toxicogenomics Database, MeSH C000705689

1,1-bis(4-hydroxyphenyl)-2,2-dichloroethylene binds to protein:
- ESR1 (PMID 31836225)
- ESR2 (PMID 34499926)
- GPER1 (PMID 34328988)

1,1-bis(4-hydroxyphenyl)-2,2-dichloroethylene results in increased activity of protein:
- ESR1 (PMID 35077665)

Interactions in context:
- 1,1-bis(4-hydroxyphenyl)-2,2-dichloroethylene affects the reaction [afimoxifene binds to ESR2 protein] (PMID 34499926)
- 1,1-bis(4-hydroxyphenyl)-2,2-dichloroethylene inhibits the reaction [Estradiol results in increased expression of ESR2 mRNA] (PMID 34499926)
- 1,1-bis(4-hydroxyphenyl)-2,2-dichloroethylene inhibits the reaction [SRA1 protein binds to ESR2 protein] (PMID 34499926)

Effects on cell and tissue processes:
- 1,1-bis(4-hydroxyphenyl)-2,2-dichloroethylene affects cellular calcium ion homeostasis, in Spermatozoa, Intracellular Space (PMID 32508751)
- [1,1-bis(4-hydroxyphenyl)-2,2-dichloroethylene affects cellular calcium ion homeostasis] which results in increased import of Calcium, in Spermatozoa, Intracellular Space (PMID 32508751)
- 1,1-bis(4-hydroxyphenyl)-2,2-dichloroethylene inhibits the reaction [[Progesterone affects cellular calcium ion homeostasis] which results in increased import of Calcium], in Spermatozoa, Intracellular Space (PMID 32508751)
- RU 1968 inhibits the reaction [[1,1-bis(4-hydroxyphenyl)-2,2-dichloroethylene affects cellular calcium ion homeostasis] which results in increased import of Calcium], in Spermatozoa, Intracellular Space (PMID 32508751)
- 1,1-bis(4-hydroxyphenyl)-2,2-dichloroethylene results in decreased cellular metabolic process, in Neurons, Cell Line, Tumor (PMID 38211720)
- 1,1-bis(4-hydroxyphenyl)-2,2-dichloroethylene results in decreased cellular metabolic process, in Neurons, Cell Line, Tumor, Spheroids, Cellular (PMID 38211720)
- 1,1-bis(4-hydroxyphenyl)-2,2-dichloroethylene results in increased lipid droplet formation, in Hep G2 Cells (PMID 32763284)
- 1,1-bis(4-hydroxyphenyl)-2,2-dichloroethylene affects mitotic cell cycle process, in Neurons, Cell Line, Tumor, Spheroids, Cellular (PMID 38211720)
- [1,1-bis(4-hydroxyphenyl)-2,2-dichloroethylene affects mitotic cell cycle process] which results in decreased mitotic S phase, in Neurons, Cell Line, Tumor, Spheroids, Cellular (PMID 38211720)
- 1,1-bis(4-hydroxyphenyl)-2,2-dichloroethylene results in increased negative regulation of cell population proliferation, in Hep G2 Cells (PMID 32763284)
- 1,1-bis(4-hydroxyphenyl)-2,2-dichloroethylene results in increased negative regulation of histone deacetylase activity, in MCF-7 Cells (PMID 36534918)
- 1,1-bis(4-hydroxyphenyl)-2,2-dichloroethylene affects reactive oxygen species metabolic process, in Neurons, Cell Line, Tumor (PMID 38211720)
- 1,1-bis(4-hydroxyphenyl)-2,2-dichloroethylene affects reactive oxygen species metabolic process, in Neurons, Cell Line, Tumor, Spheroids, Cellular (PMID 38211720)
- [1,1-bis(4-hydroxyphenyl)-2,2-dichloroethylene affects reactive oxygen species metabolic process] which affects the abundance of Reactive Oxygen Species, in Neurons, Cell Line, Tumor (PMID 38211720)
- [1,1-bis(4-hydroxyphenyl)-2,2-dichloroethylene affects reactive oxygen species metabolic process] which results in decreased abundance of Reactive Oxygen Species, in Neurons, Cell Line, Tumor, Spheroids, Cellular (PMID 38211720)
